Polypeptide chain elongation in Nitratidesulfovibrio vulgaris (strain ATCC 29579 / DSM 644 / CCUG 34227 / NCIMB 8303 / VKM B-1760 / Hildenborough) (Desulfovibrio vulgaris)

Class: Protein biosynthesis

Member: Elongation factor P, gene efp (DVU_1666), UniProt Q72BH0
  Location: Cytoplasm
  Function: Involved in peptide bond synthesis. Stimulates efficient translation and peptide-bond synthesis on native or reconstituted 70S ribosomes in vitro. Probably functions indirectly by altering the affinity of the ribosome for aminoacyl-tRNA, thus increasing their reactivity as acceptors for peptidyl transferase.
  Evidence for the pathway: by sequence model
